Type: synthetic organic

Targets:
cyclin dependent kinase 1 [CDK1] (inhibitor, inhibition; pIC50 9.2; human)
cyclin dependent kinase 2 [CDK2] (inhibitor, inhibition; pIC50 9.1; human)
cyclin dependent kinase 4 [CDK4] (inhibitor, inhibition; pIC50 6.5; human)
cyclin dependent kinase 5 [CDK5] (inhibitor, inhibition; pIC50 9.1; human)
cyclin dependent kinase 6 [CDK6] (inhibitor, inhibition; pIC50 7.5; human)

Ligand: tanuxiciclib